Organism: Drosophila melanogaster

Receptors in cell-cell communication lists:
- grnd (Tumor necrosis factor receptor superfamily member grnd): listed by FlyPhoneDB, FlyPhoneDB2; TNF alpha signaling pathway; high rank; annotation
- wgn (Tumor necrosis factor receptor superfamily member wgn): listed by FlyPhoneDB, FlyPhoneDB2; TNF alpha signaling pathway; high rank; annotation

Ligand: egr
Protein name: Tumor necrosis factor family member eiger